Myocd-Srf complex
Rattus norvegicus, CORUM

The authors demonstrate that myocardin and Elk-1 compete for interaction with a common docking site on SRF and that Elk-1 acts as a signal-responsive repressor of smooth muscle gene expression by displacing myocardin from SRF within the context of native chromatin.

Functions: positive regulation of transcription, DNA-templated; smooth muscle tissue development
Purification: anti bait coimmunoprecipitation
Reference: PMID 15014501

Subunits (2):
- Myocd (myocardin): Myocardin
- Srf (serum response factor): Serum response factor
